Pathway figure: The effects of ATRA treatment of hyperoxic A549 cells
Paper: All trans-retinoic acid modulates hyperoxia-induced suppression of NF-kB-dependent Wnt signaling in alveolar A549 epithelial cells. Nikolaos Tsotakos, et al. PLoS One. 2022;17(8):e0272769. PMC9365139, F4
Text mining of the figure suggests these Homo sapiens genes: TH, APP, TRO, BAS

Caption: KEGG (Kyoto Encyclopedia of Genes and Genomes) analysis was performed with GAGE (Generally Applicable Gene-Set Enrichment for Pathway Analysis). The full list of pathways can be seen in . (A) adherens junctions; (B) ECM-receptor interaction; (C) calcium signaling; (D) Wnt signaling.
